Complex: Platelet-derived growth factor AB complex
Organism: Rattus norvegicus
Complex Portal accession: CPX-6591
Assembly: Heterodimer

A- and B-chain of the platelet-derived growth factor (PDGF). Binds to and activates PDGF receptor alpha (PDGFRalpha, P20786) and beta (PDGFRbeta, Q05030) subunits by inducing receptor dimerisation and tyrosine phosphorylation. Is a potent mitogen for cells of mesenchymal origin. Plays an essential role in the regulation of embryonic development, cell proliferation, cell migration, survival and chemotaxis. Plays an important role in wound healing.

Properties: Anti-parallel heterodimer. Binds to PDGF receptor alpha and beta homo- and heterodimers.. Assembled into disulphide-linked dimers in the endoplasmic reticulum as inactive precursors. Proteolytic processing is necessary for activation and biological function in the exocytic pathway. Predicted Mw: 24.8 kDa

Gene Ontology: platelet-derived growth factor complex (GO:1990265); growth factor activity (GO:0008083); platelet-derived growth factor receptor binding (GO:0005161); platelet-derived growth factor receptor signaling pathway (GO:0048008)

Components:
Pdgfa (Platelet-derived growth factor subunit A, UniProt P28576), 1 copy
Pdgfb (Platelet-derived growth factor subunit B (Fragment), UniProt Q05028), 1 copy

Evidence: biological system reconstruction evidence based on orthology evidence used in manual assertion (ECO:0005544)
References: PMID 11831861, PMID 7679113